Relations of Homo sapiens MGAT5 in Comparative Toxicogenomics Database, through Pathway Commons
This database curates links between chemicals and genes. Its gene-to-gene pairs are inferred by rule, often only because both genes are linked to the same chemical, so the cited papers may not show a direct effect.

MGAT5 changes the state of PTK2 [PMID 16411021].
MGAT5 controls expression of DDIT3 [PMID 17031849]; HSPA5 [PMID 17031849]; XBP1 [PMID 17031849].
MGAT5 has its expression controlled by NOG [PMID 27188386].
MGAT5 has its state changed by AQP7 [PMID 11972053, 32406909]; AQP9 [PMID 11972053, 19341753, 32406909]; AS3MT [PMID 28537708, 32406909]; CTSL [PMID 23968587, 32406909]; GSTO1 [PMID 16930657, 32406909]; PNP [PMID 12928150, 19248796, 32406909]; SLCO1B1 [PMID 16479312, 32406909].
MGAT5 is affected by (-)-epigallocatechin 3-gallate [PMID 22079256]; 17beta-estradiol [PMID 31614463]; 2,3,7,8-tetrachlorodibenzodioxine [PMID 17101203]; 2-palmitoylglycerol [PMID 37199045]; Lactic Acid [PMID 30851411]; N(alpha)-methyl-L-tryptophan [PMID 31054353]; aflatoxin B1 [PMID 27153756]; all-trans-retinoic acid [PMID 17031849, 19960509, 33167477]; aristolochic acid A [PMID 33212167]; arsenite(3-) [PMID 32406909]; benzo[a]pyrene [PMID 22316170, 26238291, 27901495]; cadmium atom [PMID 35301059]; chromium(6+) [PMID 30690063]; copper(II) sulfate [PMID 19549813]; coumestrol [PMID 19167446]; dorsomorphin [PMID 27188386]; doxorubicin [PMID 29803840]; lipopolysaccharide [PMID 35953652]; methotrexate [PMID 24449571]; paracetamol [PMID 29067470, 33387578]; potassium chromate [PMID 22079256, 22714537]; propofol [PMID 35953652]; quercetin [PMID 20596804]; sevoflurane [PMID 35953652]; sulforaphane [PMID 31838189].
MGAT5 is affected by valproic acid [PMID 23179753, 24383497, 26272509, 27188386, 28001369].
MGAT5 is in a complex with G3BP1.